CELF2
Organism: Homo sapiens
Identifier: O95319
Protein name: CUGBP Elav-like family member 2

Regulation collected from pathway and interaction resources:
1. SRC (Proto-oncogene tyrosine-protein kinase Src) activates CELF2 [SIGNOR, phosphoELM; PMID 17855367]
2. AR (Androgen receptor) regulates transcription of CELF2 [HTRIdb; PMID 20610535]
3. FOXP3 (Forkhead box protein P3) regulates transcription of CELF2 [HTRIdb; PMID 20554955]
4. IRX1 (Iroquois-class homeodomain protein IRX-1) represses transcription of CELF2 [GOA, SIGNOR; PMID 20440264]
5. hsa-miR-95-3p targets the mRNA of CELF2 [miRTarBase; PMID 24530415, 26165303]
6. Phosphorylation at Tyr39 by SRC [KEA; PMID 17855367]
7. Phosphorylation at Tyr63 by SRC [SIGNOR; PMID 17855367]
8. Binding partners, no direction known: A1CF [HPRD, SPIKE; PMID 11577082, 16713569]; APOBEC1 [HPRD, SPIKE; PMID 11577082, 16713569]; APP [HINT, InnateDB; PMID 21244100, 21832049]; PCBP1 [HPRD, SPIKE; PMID 16713569]

Intercellular roles and location: intracellular